One subsystem of iZ_1308, a genome-scale metabolic model of Escherichia coli O157:H7 str. EDL933: 324 reactions and 239 genes (part 2 of 2).

- L-alanine-D-glutamate [periplasm] + H+ [periplasm] → L-alanine-D-glutamate [cytosol] + H+ [cytosol]. L-alanyl-D-glutamate transport in via proton symport (periplasm), encoded by ydgR or yhiP or yjdL or ybgH.
- L-alanine-L-glutamate [periplasm] + H+ [periplasm] → L-alanine-L-glutamate [cytosol] + H+ [cytosol]. L-alanyl-L-glutamate transport in via proton symport (periplasm), encoded by ydgR or yhiP or yjdL or ybgH.
- D-Glucosamine [periplasm] + Phosphoenolpyruvate [cytosol] → D-Glucosamine 6-phosphate [cytosol] + Pyruvate [cytosol]. D-glucosamine transport via PEP:Pyr PTS (periplasm), encoded by manX and manY and manZ and ptsH and ptsI.
- ATP [cytosol] + H2O [cytosol] + L-Leucine [periplasm] → ADP [cytosol] + H+ [cytosol] + L-Leucine [cytosol] + Phosphate [cytosol]. L-leucine transport via ABC system (periplasm), encoded by (livF and livG and livH and livJ and livM) or (livF and livG and livH and livK and livM).
- H+ [periplasm] + L-Leucine [periplasm] ⇌ H+ [cytosol] + L-Leucine [cytosol]. L-leucine reversible transport via proton symport (periplasm), encoded by brnQ.
- H+ [periplasm] + Lipoate [periplasm] → H+ [cytosol] + Lipoate [cytosol]. Lipoate transport via proton symport (periplasm), no gene assigned.
- ATP [cytosol] + H2O [cytosol] + Maltose [periplasm] → ADP [cytosol] + H+ [cytosol] + Maltose [cytosol] + Phosphate [cytosol]. Maltose transport via ABC system (periplasm) (EC 3.6.3.19), encoded by malE and malF and malG and malK.
- Maltose [periplasm] + Phosphoenolpyruvate [cytosol] → Maltose 6'-phosphate [cytosol] + Pyruvate [cytosol]. Maltose transport via PEP:Pyr PTS (periplasm), encoded by crr and malX and ptsH and ptsI.
- D-Mannose 6-phosphate [periplasm] + 2 Phosphate [cytosol] → D-Mannose 6-phosphate [cytosol] + 2 Phosphate [periplasm]. Mannose-6-phosphate transport via phosphate antiport (periplasm), encoded by uhpT.
- H+ [periplasm] + L-Lyxose [periplasm] → H+ [cytosol] + L-Lyxose [cytosol]. L-Lyxose transport via proton symport (periplasm), encoded by rhaT.
- D-Mannose [periplasm] + Phosphoenolpyruvate [cytosol] → D-Mannose 6-phosphate [cytosol] + Pyruvate [cytosol]. D-mannose transport via PEP:Pyr PTS (periplasm), encoded by manX and manY and manZ and ptsH and ptsI.
- 2 H+ [periplasm] + D-Malate [periplasm] → 2 H+ [cytosol] + D-Malate [cytosol]. D-Malate transport via proton symport (2 H) (periplasm), encoded by dctA.
- ATP [cytosol] + H2O [cytosol] + Maltohexaose [periplasm] → ADP [cytosol] + H+ [cytosol] + Maltohexaose [cytosol] + Phosphate [cytosol]. Maltohexaose transport via ABC system (periplasm), encoded by malE and malF and malG and malK.
- ATP [cytosol] + H2O [cytosol] + Maltopentaose [periplasm] → ADP [cytosol] + H+ [cytosol] + Maltopentaose [cytosol] + Phosphate [cytosol]. Maltopentaose transport via ABC system (periplasm), encoded by malE and malF and malG and malK.
- ATP [cytosol] + H2O [cytosol] + Maltotriose [periplasm] → ADP [cytosol] + H+ [cytosol] + Maltotriose [cytosol] + Phosphate [cytosol]. Maltotriose transport via ABC system (periplasm) (EC 3.6.3), encoded by malE and malF and malG and malK.
- ATP [cytosol] + H2O [cytosol] + Maltotetraose [periplasm] → ADP [cytosol] + H+ [cytosol] + Maltotetraose [cytosol] + Phosphate [cytosol]. Maltotetraose transport via ABC system (periplasm) (EC 3.6.3), encoded by malE and malF and malG and malK.
- Methanol [periplasm] ⇌ Methanol [cytosol]. Methanol reversible transport via diffusion (periplasm), spontaneous (no gene).
- ATP [cytosol] + H2O [cytosol] + D-Methionine [periplasm] → ADP [cytosol] + H+ [cytosol] + D-Methionine [cytosol] + Phosphate [cytosol]. D-methionine transport via ABC system (periplasm), encoded by yaeE and abc and yaeC.
- ATP [cytosol] + H2O [cytosol] + L-Methionine Sulfoxide [periplasm] → ADP [cytosol] + H+ [cytosol] + L-Methionine Sulfoxide [cytosol] + Phosphate [cytosol]. L-methionine S-oxide transport via ABC system (periplasm), no gene assigned.
- ATP [cytosol] + H2O [cytosol] + L-methionine-R-sulfoxide [periplasm] → ADP [cytosol] + H+ [cytosol] + L-methionine-R-sulfoxide [cytosol] + Phosphate [cytosol]. L-methionine R-oxide transport via ABC system (periplasm), no gene assigned.
- ATP [cytosol] + H2O [cytosol] + L-Methionine [periplasm] → ADP [cytosol] + H+ [cytosol] + L-Methionine [cytosol] + Phosphate [cytosol]. L-methionine transport via ABC system (periplasm), encoded by yaeE and abc and yaeC.
- D-Mannitol [periplasm] + Phosphoenolpyruvate [cytosol] → D-Mannitol 1-phosphate [cytosol] + Pyruvate [cytosol]. Mannitol transport via PEP:Pyr PTS (periplasm), encoded by mtlA and ptsH and ptsI.
- H+ [periplasm] + Manganese [periplasm] → H+ [cytosol] + Manganese [cytosol]. Manganese (Mn+2) transport in via proton symport (periplasm), encoded by Z3658.
- ATP [cytosol] + H2O [cytosol] + Methanesulfonate [periplasm] → ADP [cytosol] + H+ [cytosol] + Methanesulfonate [cytosol] + Phosphate [cytosol]. Methanesulfonate transport via ABC system (periplasm), encoded by ycbO and ycbE and ycbM.
- Nicotinate [periplasm] → Nicotinate [cytosol]. Nicotinic acid uptake (periplasm), no gene assigned.
- 2 H+ [periplasm] + Orotate [periplasm] → 2 H+ [cytosol] + Orotate [cytosol]. Orotate transport via proton symport (2 H) (periplasm), encoded by dctA.
- ATP [cytosol] + H2O [cytosol] + 1,2-didodecanoyl-sn-glycerol 3-phosphate [cytosol] → ADP [cytosol] + H+ [cytosol] + 1,2-didodecanoyl-sn-glycerol 3-phosphate [periplasm] + Phosphate [cytosol]. Phosphatidate transport via ABC system (n-C12:0, periplasm), encoded by msbA.
- ATP [cytosol] + H2O [cytosol] + 1,2-ditetradecanoyl-sn-glycerol 3-phosphate [cytosol] → ADP [cytosol] + H+ [cytosol] + 1,2-ditetradecanoyl-sn-glycerol 3-phosphate [periplasm] + Phosphate [cytosol]. Phosphatidate transport via ABC system (n-C14:0, periplasm), encoded by msbA.
- ATP [cytosol] + H2O [cytosol] + 1,2-ditetradec-7-enoyl-sn-glycerol 3-phosphate [cytosol] → ADP [cytosol] + H+ [cytosol] + 1,2-ditetradec-7-enoyl-sn-glycerol 3-phosphate [periplasm] + Phosphate [cytosol]. Phosphatidate transport via ABC system (n-C14:1, periplasm), encoded by msbA.
- ATP [cytosol] + H2O [cytosol] + Phosphatidylethanolamine (didodecanoyl, n-C12:0) [cytosol] → ADP [cytosol] + H+ [cytosol] + Phosphatidylethanolamine (didodecanoyl, n-C12:0) [periplasm] + Phosphate [cytosol]. Phosphatidylethanolamine transport via ABC system (n-C12:0, periplasm), encoded by msbA.
- ATP [cytosol] + H2O [cytosol] + Phosphatidylethanolamine (ditetradecanoyl, n-C14:0) [cytosol] → ADP [cytosol] + H+ [cytosol] + Phosphatidylethanolamine (ditetradecanoyl, n-C14:0) [periplasm] + Phosphate [cytosol]. Phosphatidylethanolamine transport via ABC system (n-C14:0, periplasm), encoded by msbA.
- ATP [cytosol] + H2O [cytosol] + 1,2-dihexadecanoyl-sn-glycerol 3-phosphate [cytosol] → ADP [cytosol] + H+ [cytosol] + 1,2-dihexadecanoyl-sn-glycerol 3-phosphate [periplasm] + Phosphate [cytosol]. Phosphatidate transport via ABC system (n-C16:0, periplasm), encoded by msbA.
- ATP [cytosol] + H2O [cytosol] + 1,2-dihexadec-9-enoyl-sn-glycerol 3-phosphate [cytosol] → ADP [cytosol] + H+ [cytosol] + 1,2-dihexadec-9-enoyl-sn-glycerol 3-phosphate [periplasm] + Phosphate [cytosol]. Phosphatidate transport via ABC system (n-C16:1, periplasm), encoded by msbA.
- ATP [cytosol] + H2O [cytosol] + 1,2-dioctadecanoyl-sn-glycerol 3-phosphate [cytosol] → ADP [cytosol] + H+ [cytosol] + 1,2-dioctadecanoyl-sn-glycerol 3-phosphate [periplasm] + Phosphate [cytosol]. Phosphatidate transport via ABC system (n-C18:0, periplasm), encoded by msbA.
- ATP [cytosol] + H2O [cytosol] + 1,2-dioctadec-11-enoyl-sn-glycerol 3-phosphate [cytosol] → ADP [cytosol] + H+ [cytosol] + 1,2-dioctadec-11-enoyl-sn-glycerol 3-phosphate [periplasm] + Phosphate [cytosol]. Phosphatidate transport via ABC system (n-C18:1, periplasm), encoded by msbA.
- H+ [periplasm] + Phenylacetaldehyde [periplasm] ⇌ H+ [cytosol] + Phenylacetaldehyde [cytosol]. Phenylacetaldehyde reversible transport via proton symport (periplasm), no gene assigned.
- ATP [cytosol] + H2O [cytosol] + Phosphatidylethanolamine (ditetradec-7-enoyl, n-C14:1) [cytosol] → ADP [cytosol] + H+ [cytosol] + Phosphatidylethanolamine (ditetradec-7-enoyl, n-C14:1) [periplasm] + Phosphate [cytosol]. Phosphatidylethanolamine transport via ABC system (n-C14:1, periplasm), encoded by msbA.
- ATP [cytosol] + H2O [cytosol] + Phosphatidylethanolamine (dihexadecanoyl, n-C16:0) [cytosol] → ADP [cytosol] + H+ [cytosol] + Phosphatidylethanolamine (dihexadecanoyl, n-C16:0) [periplasm] + Phosphate [cytosol]. Phosphatidylethanolamine transport via ABC system (n-C16:0, periplasm), encoded by msbA.
- ATP [cytosol] + H2O [cytosol] + Phosphatidylethanolamine (dihexadec-9enoyl, n-C16:1) [cytosol] → ADP [cytosol] + H+ [cytosol] + Phosphatidylethanolamine (dihexadec-9enoyl, n-C16:1) [periplasm] + Phosphate [cytosol]. Phosphatidylethanolamine transport via ABC system (n-C16:1, periplasm), encoded by msbA.
- ATP [cytosol] + H2O [cytosol] + Phosphatidylethanolamine (dioctadecanoyl, n-C18:0) [cytosol] → ADP [cytosol] + H+ [cytosol] + Phosphatidylethanolamine (dioctadecanoyl, n-C18:0) [periplasm] + Phosphate [cytosol]. Phosphatidylethanolamine transport via ABC system (n-C18:0, periplasm), encoded by msbA.
- ATP [cytosol] + H2O [cytosol] + Phosphatidylethanolamine (dioctadec-11-enoyl, n-C18:1) [cytosol] → ADP [cytosol] + H+ [cytosol] + Phosphatidylethanolamine (dioctadec-11-enoyl, n-C18:1) [periplasm] + Phosphate [cytosol]. Phosphatidylethanolamine transport via ABC system (n-C18:1, periplasm), encoded by msbA.
- ATP [cytosol] + H2O [cytosol] + Phosphatidylglycerol (didodecanoyl, n-C12:0) [cytosol] → ADP [cytosol] + H+ [cytosol] + Phosphatidylglycerol (didodecanoyl, n-C12:0) [periplasm] + Phosphate [cytosol]. Phosphatidylglycerol transport via ABC system (n-C12:0, periplasm), encoded by msbA.
- ATP [cytosol] + H2O [cytosol] + Phosphatidylglycerol (ditetradecanoyl, n-C14:0) [cytosol] → ADP [cytosol] + H+ [cytosol] + Phosphatidylglycerol (ditetradecanoyl, n-C14:0) [periplasm] + Phosphate [cytosol]. Phosphatidylglycerol transport via ABC system (n-C14:0, periplasm), encoded by msbA.
- ATP [cytosol] + H2O [cytosol] + Phosphatidylglycerol (ditetradec-7-enoyl, n-C14:1) [cytosol] → ADP [cytosol] + H+ [cytosol] + Phosphatidylglycerol (ditetradec-7-enoyl, n-C14:1) [periplasm] + Phosphate [cytosol]. Phosphatidylglycerol transport via ABC system (n-C14:1, periplasm), encoded by msbA.
- ATP [cytosol] + H2O [cytosol] + Phosphatidylglycerol (dihexadecanoyl, n-C16:0) [cytosol] → ADP [cytosol] + H+ [cytosol] + Phosphatidylglycerol (dihexadecanoyl, n-C16:0) [periplasm] + Phosphate [cytosol]. Phosphatidylglycerol transport via ABC system (n-C16:0, periplasm), encoded by msbA.
- ATP [cytosol] + H2O [cytosol] + Phosphatidylglycerol (dihexadec-9-enoyl, n-C16:1) [cytosol] → ADP [cytosol] + H+ [cytosol] + Phosphatidylglycerol (dihexadec-9-enoyl, n-C16:1) [periplasm] + Phosphate [cytosol]. Phosphatidylglycerol transport via ABC system (n-C16:1, periplasm), encoded by msbA.
- ATP [cytosol] + H2O [cytosol] + Phosphatidylglycerol (dioctadecanoyl, n-C18:0) [cytosol] → ADP [cytosol] + H+ [cytosol] + Phosphatidylglycerol (dioctadecanoyl, n-C18:0) [periplasm] + Phosphate [cytosol]. Phosphatidylglycerol transport via ABC system (n-C18:0, periplasm), encoded by msbA.
- ATP [cytosol] + H2O [cytosol] + Phosphatidylglycerol (dioctadec-11-enoyl, n-C18:1) [cytosol] → ADP [cytosol] + H+ [cytosol] + Phosphatidylglycerol (dioctadec-11-enoyl, n-C18:1) [periplasm] + Phosphate [cytosol]. Phosphatidylglycerol transport via ABC system (n-C18:1, periplasm), encoded by msbA.
- ATP [cytosol] + H2O [cytosol] + Protoheme [cytosol] → ADP [cytosol] + H+ [cytosol] + Protoheme [periplasm] + Phosphate [cytosol]. Protoheme transport via ABC system (periplasm) (EC 3.6.3.41), encoded by ccmA and ccmB and ccmC and ccmD and ccmE.
- ATP [cytosol] + H2O [cytosol] + Phosphatidylglycerophosphate (didodecanoyl, n-C12:0) [cytosol] → ADP [cytosol] + H+ [cytosol] + Phosphatidylglycerophosphate (didodecanoyl, n-C12:0) [periplasm] + Phosphate [cytosol]. Phosphatidylglycerophosphate transport via ABC system (n-C12:0, periplasm), encoded by msbA.
- ATP [cytosol] + H2O [cytosol] + Phosphatidylglycerophosphate (ditetradecanoyl, n-C14:0) [cytosol] → ADP [cytosol] + H+ [cytosol] + Phosphatidylglycerophosphate (ditetradecanoyl, n-C14:0) [periplasm] + Phosphate [cytosol]. Phosphatidylglycerophosphate transport via ABC system (n-C14:0, periplasm), encoded by msbA.
- ATP [cytosol] + H2O [cytosol] + Phosphatidylglycerophosphate (ditetradec-7-enoyl, n-C14:1) [cytosol] → ADP [cytosol] + H+ [cytosol] + Phosphatidylglycerophosphate (ditetradec-7-enoyl, n-C14:1) [periplasm] + Phosphate [cytosol]. Phosphatidylglycerophosphate transport via ABC system (n-C14:1, periplasm), encoded by msbA.
- H+ [periplasm] + L-Phenylalanine [periplasm] ⇌ H+ [cytosol] + L-Phenylalanine [cytosol]. L-phenylalanine reversible transport via proton symport (periplasm), encoded by yddG or aroP or pheP.
- ATP [cytosol] + H2O [cytosol] + Phosphatidylglycerophosphate (dihexadecanoyl, n-C16:0) [cytosol] → ADP [cytosol] + H+ [cytosol] + Phosphatidylglycerophosphate (dihexadecanoyl, n-C16:0) [periplasm] + Phosphate [cytosol]. Phosphatidylglycerophosphate transport via ABC system (n-C16:0, periplasm), encoded by msbA.
- ATP [cytosol] + H2O [cytosol] + Phosphatidylglycerophosphate (dihexadec-9-enoyl, n-C16:1) [cytosol] → ADP [cytosol] + H+ [cytosol] + Phosphatidylglycerophosphate (dihexadec-9-enoyl, n-C16:1) [periplasm] + Phosphate [cytosol]. Phosphatidylglycerophosphate transport via ABC system (n-C16:1, periplasm), encoded by msbA.
- ATP [cytosol] + H2O [cytosol] + Phosphatidylglycerophosphate (dioctadecanoyl, n-C18:0) [cytosol] → ADP [cytosol] + H+ [cytosol] + Phosphatidylglycerophosphate (dioctadecanoyl, n-C18:0) [periplasm] + Phosphate [cytosol]. Phosphatidylglycerophosphate transport via ABC system (n-C18:0, periplasm), encoded by msbA.
- ATP [cytosol] + H2O [cytosol] + Phosphatidylglycerophosphate (dioctadec-11-enoyl, n-C18:1) [cytosol] → ADP [cytosol] + H+ [cytosol] + Phosphatidylglycerophosphate (dioctadec-11-enoyl, n-C18:1) [periplasm] + Phosphate [cytosol]. Phosphatidylglycerophosphate transport via ABC system (n-C18:1, periplasm), encoded by msbA.
- Propanal [cytosol] ⇌ Propanal [periplasm]. Propanal transport via channel (periplasm), no gene assigned.
- Sodium [periplasm] + Propionate (n-C3:0) [periplasm] → Sodium [cytosol] + Propionate (n-C3:0) [cytosol]. Na+/Propionate symporter (periplasm), encoded by putP.
- H+ [periplasm] + Phenylpropanoate [periplasm] ⇌ H+ [cytosol] + Phenylpropanoate [cytosol]. 3-phenylpropionate transport via proton symport, reversible (periplasm), encoded by hcaT.
- Sodium [periplasm] + (R)-Pantothenate [periplasm] → Sodium [cytosol] + (R)-Pantothenate [cytosol]. Pantothenate sodium symporter (periplasm), encoded by panF.
- ATP [cytosol] + H2O [cytosol] + L-Prolinylglycine [periplasm] → ADP [cytosol] + H+ [cytosol] + Phosphate [cytosol] + L-Prolinylglycine [cytosol]. L-Prolinylglycine (Pro-Gly) transport via ABC system (periplasm), encoded by dppA and dppB and dppC and dppD and dppF.
- ATP [cytosol] + H2O [cytosol] + Putrescine [periplasm] → ADP [cytosol] + H+ [cytosol] + Phosphate [cytosol] + Putrescine [cytosol]. Putrescine transport via ABC system (periplasm) (EC 3.6.3.31), encoded by (potF and potG and potH and potI) or (potA and potB and potC and potD) or (Z2279 and Z2278 and Z2277 and Z2276).
- Ornithine [cytosol] + Putrescine [periplasm] ⇌ Ornithine [periplasm] + Putrescine [cytosol]. Putrescine/ornithine antiporter (periplasm), encoded by potE.
- L-Arginine [periplasm] + Ornithine [cytosol] ⇌ L-Arginine [cytosol] + Ornithine [periplasm]. Arginine/ornithine antiporter (periplasm), encoded by Z2605.
- Agmatine [cytosol] + L-Arginine [periplasm] ⇌ Agmatine [periplasm] + L-Arginine [cytosol]. Arginine/agmatine antiport (periplasm), encoded by yjdE.
- L-Arginine [cytosol] + H+ [periplasm] → L-Arginine [periplasm] + H+ [cytosol]. L-arginine transport out via proton antiport (cytoplasm to periplasm), encoded by yggA.
- L-Arginine [periplasm] + ATP [cytosol] + H2O [cytosol] → ADP [cytosol] + L-Arginine [cytosol] + H+ [cytosol] + Phosphate [cytosol]. L-arginine transport via ABC system (periplasm) (EC 3.6.3.21), encoded by (argT and hisM and hisP and hisQ) or (artI and artJ and artM and artP and artQ).
- ATP [cytosol] + H2O [cytosol] + Ornithine [periplasm] → ADP [cytosol] + H+ [cytosol] + Ornithine [cytosol] + Phosphate [cytosol]. Ornithine transport via ABC system (periplasm) (EC 3.6.3.21), encoded by argT and hisM and hisP and hisQ.
- ATP [cytosol] + H2O [cytosol] + L-Proline [periplasm] → ADP [cytosol] + H+ [cytosol] + Phosphate [cytosol] + L-Proline [cytosol]. L-proline transport via ABC system (periplasm), encoded by proV and proW and proX.
- H+ [periplasm] + L-Proline [periplasm] ⇌ H+ [cytosol] + L-Proline [cytosol]. L-proline reversible transport via proton symport (periplasm), encoded by proP.
- H+ [periplasm] + Putrescine [periplasm] → H+ [cytosol] + Putrescine [cytosol]. Putrescine transport in via proton symport, encoded by ycjJ or potE.
- Sodium [periplasm] + L-Proline [periplasm] → Sodium [cytosol] + L-Proline [cytosol]. Na+/Proline-L symporter (periplasm), encoded by putP.
- H+ [periplasm] + Psicoselysine [periplasm] → H+ [cytosol] + Psicoselysine [cytosol]. Psicoselysine transport via proton symport (periplasm), encoded by yhfM.
- Pyridoxamine [periplasm] → Pyridoxamine [cytosol]. Pyridoxamine import, no gene assigned.
- Pyridoxine [periplasm] → Pyridoxine [cytosol]. Pyridoxine import, no gene assigned.
- Pyridoxal [periplasm] → Pyridoxal [cytosol]. Pyridoxal import, no gene assigned.
- Quinate [periplasm] ⇌ Quinate [cytosol]. Quinate transport (periplasm), no gene assigned.
- NMN [periplasm] → NMN [cytosol]. NMN permease (periplasm), encoded by pnuC.
- H2O [cytosol] + NMN [periplasm] → H+ [cytosol] + Nicotinamide [cytosol] + Alpha-D-Ribose 5-phosphate [cytosol]. NMN transport via NMN glycohydrolase (periplasm) (EC 3.2.2.14), no gene assigned.
- ATP [cytosol] + H2O [cytosol] + D-Ribose [periplasm] → ADP [cytosol] + H+ [cytosol] + Phosphate [cytosol] + D-Ribose [cytosol]. D-ribose transport via ABC system (periplasm) (EC 3.6.3.17), encoded by (yjfF and ytfQ and Z5839 and ytfT) or (rbsA and rbsB and rbsC and rbsD).
- H+ [periplasm] + L-Rhamnose [periplasm] → H+ [cytosol] + L-Rhamnose [cytosol]. L-rhamnose transport via proton symport (periplasm), encoded by rhaT.
- Phosphoenolpyruvate [cytosol] + D-Sorbitol [periplasm] → Pyruvate [cytosol] + D-Sorbitol 6-phosphate [cytosol]. D-sorbitol transport via PEP:Pyr PTS (periplasm), encoded by ptsH and ptsI and srlA_2 and srlB and srlE_2.
- H+ [periplasm] + Shikimate [periplasm] → H+ [cytosol] + Shikimate [cytosol]. Shikimate transport in via proton symport (periplasm), encoded by shiA.
- H+ [periplasm] + L-Serine [periplasm] ⇌ H+ [cytosol] + L-Serine [cytosol]. L-serine reversible transport via proton symport (periplasm), encoded by sdaC or tdcC.
- Sodium [periplasm] + L-Serine [periplasm] → Sodium [cytosol] + L-Serine [cytosol]. L-serine via sodium symport (periplasm), encoded by ygjU.
- H+ [periplasm] + L-Tryptophan [periplasm] ⇌ H+ [cytosol] + L-Tryptophan [cytosol]. L-tryptophan reversible transport via proton symport (periplasm), encoded by mtr or tnaB or yddG or aroP.
- Phosphoenolpyruvate [cytosol] + Sucrose [periplasm] → Pyruvate [cytosol] + Sucrose 6-phosphate [cytosol]. Sucrose transport via PEP:Pyr  (periplasm), encoded by crr and Z3694 and ptsH and ptsI.
- ATP [cytosol] + H2O [cytosol] + Sulfoacetate [periplasm] → ADP [cytosol] + H+ [cytosol] + Phosphate [cytosol] + Sulfoacetate [cytosol]. Sulfoacetate transport via ABC system (periplasm), encoded by ycbO and ycbE and ycbM.
- H+ [periplasm] + L-Tyrosine [periplasm] ⇌ H+ [cytosol] + L-Tyrosine [cytosol]. L-tyrosine reversible transport via proton symport (periplasm), encoded by yddG or tyrP or aroP or pheP.
- 3 H+ [periplasm] + D-tartrate [periplasm] → 3 H+ [cytosol] + D-tartrate [cytosol]. D-tartrate transport via proton symport (3 H) (periplasm), encoded by dcuB.
- ATP [cytosol] + H2O [cytosol] + Taurine [periplasm] → ADP [cytosol] + H+ [cytosol] + Phosphate [cytosol] + Taurine [cytosol]. Taurine transport via ABC system (periplasm) (EC 3.6.3.36), encoded by tauA and tauB and tauC.
- Protein disulfide isomerase II (oxidized) [periplasm] + Fused thiol:disulfide interchange protein (reduced) [cytosol] → Protein disulfide isomerase II (reduced) [periplasm] + Fused thiol:disulfide interchange protein (oxidized) [cytosol]. Thiol:disulfide reductase (DsbC), encoded by dsbC and dsbD.
- Fused thiol:disulfide interchange protein (reduced) [cytosol] + Periplasmic disulfide isomerase/thiol-disulphide oxidase (oxidized) [periplasm] → Fused thiol:disulfide interchange protein (oxidized) [cytosol] + Periplasmic disulfide isomerase/thiol-disulphide oxidase (reduced) [periplasm]. Thiol:disulfide reductase (DsbG), encoded by dsbD and dsbG.
- H+ [periplasm] + Uracil [periplasm] → H+ [cytosol] + Uracil [cytosol]. Uracil transport in via proton symport (periplasm), encoded by uraA.
- H+ [periplasm] + Uracil [periplasm] ⇌ H+ [cytosol] + Uracil [cytosol]. Uracil transport in via proton symport (periplasm), encoded by ycdG.
- Urea [periplasm] ⇌ Urea [cytosol]. Urea transport via facilitate diffusion (periplasm), encoded by glpF.
- H+ [periplasm] + Uridine [periplasm] → H+ [cytosol] + Uridine [cytosol]. Uridine transport in via proton symport (periplasm), encoded by nupC or nupG.
- ATP [cytosol] + H2O [cytosol] + L-Valine [periplasm] → ADP [cytosol] + H+ [cytosol] + Phosphate [cytosol] + L-Valine [cytosol]. L-valine transport via ABC system (periplasm), encoded by livF and livG and livH and livJ and livM.
- H+ [periplasm] + L-Valine [periplasm] ⇌ H+ [cytosol] + L-Valine [cytosol]. L-valine reversible transport via proton symport (periplasm), encoded by brnQ or (ygaH and Z3983).
- H+ [periplasm] + Xanthine [periplasm] → H+ [cytosol] + Xanthine [cytosol]. Xanthine transport in via proton symport (periplasm), encoded by yicE or ygfO.
- Xanthine [periplasm] ⇌ Xanthine [cytosol]. Xanthine reversible transport (periplasm), no gene assigned.
- H+ [periplasm] + Thymidine [periplasm] → H+ [cytosol] + Thymidine [cytosol]. Thymidine transport in via proton symport (periplasm), encoded by nupC or nupG.
- ATP [cytosol] + H2O [cytosol] + Thiamin [periplasm] → ADP [cytosol] + H+ [cytosol] + Phosphate [cytosol] + Thiamin [cytosol]. Thiamine transport via ABC system (periplasm), encoded by tbpA and yabK and yabJ.
- ATP [cytosol] + H2O [cytosol] + D-Xylose [periplasm] → ADP [cytosol] + H+ [cytosol] + Phosphate [cytosol] + D-Xylose [cytosol]. D-xylose transport via ABC system (periplasm), encoded by xylF and xylG and xylH.
- H+ [periplasm] + D-Xylose [periplasm] → H+ [cytosol] + D-Xylose [cytosol]. D-xylose transport in via proton symport (periplasm), encoded by xylE.
- 1-deoxy-D-xylulose [periplasm] + H+ [periplasm] → 1-deoxy-D-xylulose [cytosol] + H+ [cytosol]. 1-deoxy-d-xyluose transport, no gene assigned.
- H+ [periplasm] + Hexanoate (n-C6:0) [periplasm] ⇌ H+ [cytosol] + Hexanoate (n-C6:0) [cytosol]. Hexanoate transport via proton symport, reversible (periplasm), no gene assigned.
- H+ [periplasm] + Thymine [cytosol] → H+ [cytosol] + Thymine [periplasm]. Thymine transport out via proton antiport (periplasm), no gene assigned.
- 4-Hydroxy-L-threonine [periplasm] + H+ [periplasm] ⇌ 4-Hydroxy-L-threonine [cytosol] + H+ [cytosol]. 4-hydroxy-L-threonine transport, encoded by tdcC.
- Phosphoenolpyruvate [cytosol] + Trehalose [periplasm] → Pyruvate [cytosol] + Alpha,alpha'-Trehalose 6-phosphate [cytosol]. Trehalose transport via PEP:Pyr PTS (periplasm) (EC 2.7.1.69), encoded by crr and ptsH and ptsI and treB.
- N-Acetyl-D-galactosamine [periplasm] + Phosphoenolpyruvate [cytosol] → N Acetyl D galactosamine 6 phosphate [cytosol] + Pyruvate [cytosol]. N-Acetyl-D-galactosamine transport via PEP:Pyr PTS  (periplasm), encoded by agaV and Z4486 and Z4487 and Z4488 and Z4489.
- L-Arabinose [cytosol] + H+ [periplasm] → L-Arabinose [periplasm] + H+ [cytosol]. L-arabinose transport via proton antiport (periplasm), encoded by ydeA.
- L-Arabinose [periplasm] + ATP [cytosol] + H2O [cytosol] → ADP [cytosol] + L-Arabinose [cytosol] + H+ [cytosol] + Phosphate [cytosol]. L-arabinose transport via ABC system (periplasm) (EC 3.6.3.17), encoded by araF and araG and Z2951m.
- L-Arabinose [periplasm] + H+ [periplasm] ⇌ L-Arabinose [cytosol] + H+ [cytosol]. L-arabinose transport via proton symport (periplasm), encoded by araE.
- 1,5-Diaminopentane [cytosol] + H+ [periplasm] + L-Lysine [periplasm] → 1,5-Diaminopentane [periplasm] + H+ [cytosol] + L-Lysine [cytosol]. Lysine/Cadaverine antiporter (periplasm), encoded by cadB.
- H+ [periplasm] + L-Lysine [cytosol] → H+ [cytosol] + L-Lysine [periplasm]. L-lysine transport out via proton antiport (cytoplasm to periplasm), encoded by yggA.
- ATP [cytosol] + H2O [cytosol] + L-Lysine [periplasm] → ADP [cytosol] + H+ [cytosol] + L-Lysine [cytosol] + Phosphate [cytosol]. L-lysine transport via ABC system (periplasm) (EC 3.6.3.21), encoded by argT and hisM and hisP and hisQ.
- H+ [periplasm] + L-Lysine [periplasm] → H+ [cytosol] + L-Lysine [cytosol]. L-lysine transport in via proton symport (periplasm), encoded by lysP.
- Citrate [cytosol] + H+ [periplasm] → Citrate [periplasm] + H+ [cytosol]. Citrate transport out via proton antiport (periplasm), no gene assigned.
- Citrate [periplasm] + Succinate [cytosol] → Citrate [cytosol] + Succinate [periplasm]. Citrate transport via succinate antiport (periplasm), encoded by ybdS.
- 2 H+ [periplasm] + Succinate [periplasm] → 2 H+ [cytosol] + Succinate [cytosol]. Succinate transport via proton symport (2 H) (periplasm), encoded by dctA.
- L-Aspartate [periplasm] + Succinate [cytosol] → L-Aspartate [cytosol] + Succinate [periplasm]. Succinate:aspartate antiporter (periplasm), encoded by dcuA or dcuB or dcuC. Closed in the default model.
- 3 H+ [periplasm] + Succinate [periplasm] → 3 H+ [cytosol] + Succinate [cytosol]. Succintate transport via proton symport (3 H) (periplasm), encoded by dcuB or dcuA.
- H+ [periplasm] + Succinate [cytosol] → H+ [cytosol] + Succinate [periplasm]. Succinate transport out via proton antiport (periplasm), no gene assigned.
- Succinate [cytosol] + L-tartrate [periplasm] ⇌ Succinate [periplasm] + L-tartrate [cytosol]. Tartrate/succinate antiporter (periplasm), encoded by ygjE.
- Fumarate [periplasm] + Succinate [cytosol] → Fumarate [cytosol] + Succinate [periplasm]. Succinate:fumarate antiporter (periplasm), encoded by dcuB or dcuC or dcuA. Closed in the default model.
- L-Malate [periplasm] + Succinate [cytosol] → L-Malate [cytosol] + Succinate [periplasm]. Succinate:malate antiporter (periplasm), encoded by dcuA or dcuB or dcuC. Closed in the default model.
- H+ [periplasm] + L-Malate [cytosol] → H+ [cytosol] + L-Malate [periplasm]. L-malate transport out via proton antiport (periplasm), no gene assigned.
- 2 H+ [periplasm] + L-Malate [periplasm] → 2 H+ [cytosol] + L-Malate [cytosol]. Malate transport via proton symport (2 H) (periplasm), encoded by dctA.
- 3 H+ [periplasm] + L-Malate [periplasm] → 3 H+ [cytosol] + L-Malate [cytosol]. Malate transport via proton symport (3 H) (periplasm), encoded by dcuB or dcuA.
- Succinate [cytosol] + D-tartrate [periplasm] → Succinate [periplasm] + D-tartrate [cytosol]. Succinate:D-tartrate antiporter (periplasm), encoded by dcuB. Closed in the default model.
- ATP [cytosol] + D-Carnitine [periplasm] + H2O [cytosol] → ADP [cytosol] + D-Carnitine [cytosol] + H+ [cytosol] + Phosphate [cytosol]. D-carnitine transport via ABC system (periplasm), encoded by proV and proW and proX.
- D-Carnitine [periplasm] + H+ [periplasm] ⇌ D-Carnitine [cytosol] + H+ [cytosol]. D-carnitine outward transport (H+ antiport), encoded by proP.
- D-Carnitine [cytosol] + L-Carnitine [periplasm] → D-Carnitine [periplasm] + L-Carnitine [cytosol]. L-carnitine/D-carnitine antiporter (periplasm), encoded by caiT.
- ATP [cytosol] + L-Cysteine [cytosol] + H2O [cytosol] → ADP [cytosol] + L-Cysteine [periplasm] + H+ [cytosol] + Phosphate [cytosol]. L-cysteine export via ABC system (cytoplasm to periplasm) (EC 3.6.3.21), encoded by cydC and cydD.
- ATP [cytosol] + L-Cysteine [periplasm] + H2O [cytosol] → ADP [cytosol] + L-Cysteine [cytosol] + H+ [cytosol] + Phosphate [cytosol]. L-cysteine uptake via ABC system (periplasm) (EC 3.6.3.21), no gene assigned.
- L-Cysteine [cytosol] → L-Cysteine [periplasm]. L-cysteine export via facilitated transport, encoded by yfiK or ydeD.
- Formate [periplasm] + H+ [periplasm] → Formate [cytosol] + H+ [cytosol]. Formate transport via proton symport (uptake only, periplasm), encoded by focA or focB.
- Formate [cytosol] → Formate [periplasm]. Formate transport via diffusion (cytoplasm to periplasm), encoded by focA or focB.
- ATP [cytosol] + Reduced glutathione [cytosol] + H2O [cytosol] → ADP [cytosol] + Reduced glutathione [periplasm] + H+ [cytosol] + Phosphate [cytosol]. Glutathione export via ABC system (cytoplasm to periplasm), encoded by cydC and cydD.
- ATP [cytosol] + Reduced glutathione [periplasm] + H2O [cytosol] → ADP [cytosol] + Reduced glutathione [cytosol] + H+ [cytosol] + Phosphate [cytosol]. Reduced glutathione via ABC system (periplasm), encoded by Z1053 and Z1054 and Z1055 and Z1056.
- H+ [cytosol] + Indole [cytosol] → H+ [periplasm] + Indole [periplasm]. Indole transport via proton symport, irreversible (periplasm), encoded by (acrE and acrF_2) and tolC.
- H+ [periplasm] + Indole [periplasm] ⇌ H+ [cytosol] + Indole [cytosol]. Indole transport via proton symport, reversible (periplasm), encoded by mtr.
- H+ [periplasm] + Lactose [cytosol] → H+ [cytosol] + Lactose [periplasm]. Lactose transport via proton aniport (periplasm), encoded by yeiO or ydeA.
- H+ [periplasm] + Lactose [periplasm] ⇌ H+ [cytosol] + Lactose [cytosol]. Lactose transport via proton symport (periplasm), encoded by lacY.
- H+ [periplasm] + Melibiose [periplasm] → H+ [cytosol] + Melibiose [cytosol]. Melibiose transport in via symport (periplasm), encoded by melB.
- H+ [periplasm] + Melibiose [cytosol] → H+ [cytosol] + Melibiose [periplasm]. Melibiose transport in via antiport (periplasm), encoded by ydeA.
- ATP [cytosol] + H2O [cytosol] + Spermidine [periplasm] → ADP [cytosol] + H+ [cytosol] + Phosphate [cytosol] + Spermidine [cytosol]. Spermidine transport via ABC system (periplasm) (EC 3.6.3.31), encoded by (potA and potB and potC and potD) or (Z2279 and Z2278 and Z2277 and Z2276).
- H+ [periplasm] + Spermidine [cytosol] → H+ [cytosol] + Spermidine [periplasm]. Spermidine transport out via proton antiport (periplasm), encoded by Z2593 and Z2594.
- ATP [cytosol] + H2O [cytosol] + L-Threonine [periplasm] → ADP [cytosol] + H+ [cytosol] + Phosphate [cytosol] + L-Threonine [cytosol]. L-threonine transport via ABC system (periplasm), encoded by livF and livG and livH and livJ and livM.
- H+ [periplasm] + L-Threonine [cytosol] → H+ [cytosol] + L-Threonine [periplasm]. L-threonine efflux transport via proton antiport (periplasm), encoded by ybiF or yigJ.
- H+ [periplasm] + L-Threonine [periplasm] ⇌ H+ [cytosol] + L-Threonine [cytosol]. L-threonine reversible transport via proton symport (periplasm), encoded by tdcC.
- Sodium [periplasm] + L-Threonine [periplasm] → Sodium [cytosol] + L-Threonine [cytosol]. L-threonine  via sodium symport (periplasm), encoded by ygjU.
- D Arabinose [cytosol] + H+ [periplasm] → D Arabinose [periplasm] + H+ [cytosol]. D-arabinose transport via proton antiport (periplasm), encoded by ydeA.
- D Arabinose [periplasm] + H+ [periplasm] ⇌ D Arabinose [cytosol] + H+ [cytosol]. D-arabinose transport via proton symport (periplasm), encoded by araE.
- D Arabinose [periplasm] + ATP [cytosol] + H2O [cytosol] → ADP [cytosol] + D Arabinose [cytosol] + H+ [cytosol] + Phosphate [cytosol]. D-arabinose transport via ABC system (periplasm), encoded by araF and araG and Z2951m.

Subsystem: Transport, Inner Membrane